Organism: Homo sapiens

Causal relations, from stimulus to outcome:
1. CD274 (Programmed cell death 1 ligand 1) [extracellular] up-regulates PDCD1 by binding.
  Evidence (PMID 11015443; Homo sapiens, T-lymphocyte): Pd-l1, was found to bind pd-1 specifically. The functional significance of this interaction has been demonstrated in t cell assays, in which engagement of pd-1 by pd-l1 leads to the inhibition of tcr-mediated lymphocyte proliferation and cytokine secretion.
2. Class I MHC:Antigen (complex: peptide antigen, Class I MHC) [extracellular] up-regulates the activity of TCR (complex) [receptor] by binding.
  Evidence (PMID 31001252; Homo sapiens): The interaction of T-cell receptors (TCRs) with self- and non-self-peptides in the major histocompatibility complex (MHC) stimulates crucial signaling events, which in turn can activate T lymphocytes.
3. Class I MHC:Antigen (complex) [extracellular] up-regulates the activity of CD8A by binding.
  Evidence (PMID 21954283; Homo sapiens): Molecular recognition of pMHCI complexes is mediated primarily by clonally distributed TCRs expressed on the surface of CTLs. The coreceptor CD8 contributes to this antigen-recognition process by binding to a largely invariant region of the MHCI molecule and by promoting intracellular signaling, the effects of which serve to enhance TCR stimuli triggered by cognate ligands.
4. Class II MHC:Antigen (complex: peptide antigen, epitope, Class II MHC) [extracellular] up-regulates the activity of TCR (complex) [receptor] by binding.
  Evidence (PMID 31001252; Homo sapiens): The interaction of T-cell receptors (TCRs) with self- and non-self-peptides in the major histocompatibility complex (MHC) stimulates crucial signaling events, which in turn can activate T lymphocytes.
5. Class II MHC:Antigen (complex) [extracellular] up-regulates the activity of CD4 by binding.
  Evidence (PMID 31001252; Homo sapiens): Extracellular domain of CD4, which is responsible for the recognition of its ligands, is composed of four globular Ig-like domains (D1-D4). The N-terminal D1 domain binds to a segment of the non-polymorphic β2 domain of MHC class II. CD4 is required for the recognition of most antigens in vivo. The presence of the CD4 coreceptor enhances T cell sensitivity to antigens
6. PTPRC (Receptor-type tyrosine-protein phosphatase C) [receptor] up-regulates the activity of FYN by dephosphorylation at Tyr531 (FTATEPQyQPGENL).
  Evidence (PMID 11909961; Homo sapiens, T-lymphocyte): On the membrane SKAP55, via its phosphorylated Tyr-271, further binds the SH2 domain of Fyn to replace the low-affinity bound inhibitory site of the kinase. Consequently, CD45 may have transiently disassociated with the Tyr-232 residue of SKAP55 through dephosphorylation and simultaneously interacted with the released the phosphorylated inhibitory tyrosine residue of Fyn for dephosphorylation, resulting in activation of the Src family kinase Fyn and initiation of TCR-engaged signal transduction.
7. PTPRC [receptor] up-regulates the activity of LCK by dephosphorylation at Tyr505 (FTATEGQyQPQP).
  Evidence (PMID 11259588; Homo sapiens): Importantly, and in disagreement with the model that CD45 only activates Lck in vivo, the kinase activity of Lck from cells lacking CD45 was substantially increased. These results support a model in which CD45 dephosphorylates both Tyr505 and Tyr394, the net effect in normal thymocytes being a decrease in enzymatic activity
8. OPA1 (Dynamin-like GTPase OPA1, mitochondrial) up-regulates Mitochondrial_fusion (phenotype) (indirect).
  Evidence (PMID 25486875; Homo sapiens): OPA1, MFN1 and MFN2 are essential mediators of the sequential fusion of the outer and inner membranes of adjacent mitochondria
9. MFN2 (Mitofusin-2) up-regulates Mitochondrial_fusion (phenotype) (indirect).
  Evidence (PMID 25486875; Homo sapiens): OPA1, MFN1 and MFN2 are essential mediators of the sequential fusion of the outer and inner membranes of adjacent mitochondria
10. CTLA4 (Cytotoxic T-lymphocyte protein 4) up-regulates T cell exhaustion (phenotype) (indirect).
  Evidence (PMID 26086965; Homo sapiens, T-lymphocyte): Both PD-1 and CTLA-4 inhibited the activity of Akt, a crucial molecular in regulating glucose metabolism of T cells by elevating glucose transporter 1 expression and glycolysis, suggesting that glucose metabolism may contribute to T-cell exhaustion
11. CTLA4 down-regulates the activity of AKT (protein family) (indirect).
  Evidence (PMID 16227604; Homo sapiens, T-lymphocyte): Akt phosphorylation in cells stimulated by CD3/CD28/CTLA-4 or CD3/CD28/PD-1 aAPCs did not have detectable phosphorylated Akt at any time point, indicating that CTLA-4 and PD-1 signaling blocked rather than delayed Akt activation.
12. LAG3 (Lymphocyte activation gene 3 protein) down-regulates the activity of Class II MHC:Antigen (complex) [extracellular] by binding.
  Evidence (PMID 35413245; Homo sapiens, T-lymphocyte): Binding of LAG-3 to stable peptide-MHC class II limits T cell function and suppresses autoimmunity and anti-cancer immunity
13. LAG3 up-regulates T cell exhaustion (phenotype) (indirect).
  Evidence (PMID 27192565; Homo sapiens, T-lymphocyte): Lag-3, Tim-3, and TIGIT are highly expressed on dysfunctional or exhausted T cells in chronic diseases such as chronic viral infection and cancer.
14. CSK (Tyrosine-protein kinase CSK) down-regulates LCK by phosphorylation at Tyr505 (FTATEGQyQPQP).
  Evidence (PMID 1639064; Homo sapiens, T-lymphocyte): P50csk tyrosine kinase phosphorylates p56lck at tyr-505 and down regulates its catalytic activity.
15. MFF (Mitochondrial fission factor) up-regulates the activity of DNM1L by relocalization.
  Evidence (PMID 21149567; Homo sapiens): Mff functions as an essential factor in mitochondrial recruitment of Drp1.
16. MFF up-regulates Mitochondrial_fission (phenotype) (indirect).
  Evidence (PMID 33610749; Homo sapiens): These proteins include the classical mitochondrial fusion (MFN1, MFN2, and OPA1) and fission proteins (DRP1, MFF, FIS1, etc.) as well as several other proteins that are directly or indirectly involved in these processes (e.g. YME1L, OMA1, INF2, GDAP1, MIC13, etc.
17. FIS1 (Mitochondrial fission 1 protein) up-regulates Mitochondrial_fission (phenotype) (indirect).
  Evidence (PMID 25486875; Homo sapiens): During fission, DRP1 is recruited from the cytosol to the outer mitochondrial membrane, where it assembles with FIS1 to constrict the mitochondrial tubule (2)
18. PKA (protein family: PRKACA, PRKACG, PRKACB) down-regulates the activity of DNM1L by phosphorylation at Ser637 (VPVARKLsAREQRDC).
  Evidence (PMID 31063459; in vitro): For example, protein kinase A (PKA) phosphorylation of Drp1S600 has been reported to decrease Drp1 GTPase activity in vitro (23, 24), whereas phosphorylation of the same conserved serine residue by Ca2+-calmodulin–dependent protein kinase Iα (CaMKIα) in Drp1 isoform 3 has been reported to cause a significant increase in mitochondrial fission
19. DNM1L (Dynamin-1-like protein) up-regulates Mitochondrial_fission (phenotype) (indirect).
  Evidence (PMID 25486875; Homo sapiens): During fission, DRP1 is recruited from the cytosol to the outer mitochondrial membrane, where it assembles with FIS1 to constrict the mitochondrial tubule (2)
20. LCK (Tyrosine-protein kinase Lck) up-regulates the activity of TCR (complex) [receptor] by phosphorylation.
  Evidence (PMID 2470098; Mus musculus): Last, we demonstrate directly that members of the CD3 complex, including the gamma, delta, and epsilon chains, as well as a putative zeta subunit, can be phosphorylated at tyrosine residues by the CD4/CD8.p56lck complex.
21. LCK destabilizes NFKBIA by phosphorylation at Tyr42 (DSMKDEEyEQMVKEL).
  Evidence (PMID 14534291): Loss of tyrosine kinase p56lck in Jurkat cells abolished NFkappaB activation and partially suppressed and delayed phosphorylation of Tyr-42 of IkappaB upon pervanadate treatment.  Transfection of these cells with wild type Lck but not with mutant Lck F394 followed by H/R induces the tyrosine phosphorylation of inhibitor of nuclear factor kappaB (IkappaBalpha) and transcriptional activation of NFkappaB, and these are inhibited by Lck inhibitors
22. LCK up-regulates LAT [receptor] by phosphorylation at Tyr200 (SMESIDDyVNVPESG).
  Evidence (PMID 16938345; Homo sapiens, T-lymphocyte): Evidence of lat as a dual substrate for lck and syk in t lymphocytes.Lat is a linker protein essential for activation of t lymphocytes. Its rapid tyrosine-phosphorylation upon t cell receptor (tcr) stimulation recruits downstream signaling molecules for membrane targeting and activation.
23. LCK up-regulates the activity of ZAP70 by phosphorylation at Tyr493 (LGADDSYyTARSAGK).
  Evidence (PMID 8756661; in vitro): these data suggest that phosphorylation of ZAP-70 is initiated by a heterologous trans-phosphorylation of ZAP-70 by Lck on Tyr- 493.
24. LCK acts, with unknown effect, on LCP2 by phosphorylation at Tyr423 (NSLNEEWyVSYITRP).
  Evidence (PMID 8702662; in vitro): Ability of p56lck to phosphorylate Tyr-423/426 within SLP-76 in vitro
25. LCK up-regulates the activity of CD3 (complex) by phosphorylation.
  Evidence (PMID 8626561; Homo sapiens): The binding of Lck to the tyrosine-phosphorylated zeta chain of the TcR would serve to strengthen the interaction of the associated CD4 and the TcR complex, leading to increased avidity for the antigen-major histocompatibility protein complex
26. LCK up-regulates CD28 [receptor] by phosphorylation at Tyr191 (SRLLHSDyMNMTPRR).
  Evidence (PMID 22936936; Homo sapiens): We demonstrate that emt can phosphorylate all four tyrosines of the cd28 tail, in contrast to lck, which phosphorylates only tyrosine 173. Together with evidence that in vivo, tyrosines other than tyrosine 173 become phosphorylated following cd28 stimulation, this finding suggests that, like lck, one function of emt during cd28 signaling is phosphorylation of the receptor
27. FYN (Tyrosine-protein kinase Fyn) up-regulates LAT [receptor] by phosphorylation at Tyr220 (SLDGSREyVNVSQEL).
  Evidence (PMID 16938345; Homo sapiens): Both lck and syk, phosphorylate the itam-like motifs on lat at y171y191, which is essential for induction of the interaction of lat with downstream signaling molecules such as grb2, plc-gamma1 and c-cbl, and for activation of mapk-erk.
28. FYN down-regulates LCP2 by phosphorylation.
  Evidence (PMID 9047237; Homo sapiens): P59fyn_phosphorylated slp-76 at intermediate levels but, significantly, this phosphorylation failed to induce vav?SLP-76 complex formation
29. PDCD1 (Programmed cell death protein 1) up-regulates T cell exhaustion (phenotype) (indirect).
  Evidence (PMID 28286692; Homo sapiens, T-lymphocyte): Programmed cell death-1 (PD-1) is a major regulator of T-cell exhaustion, and blocking the PD-1 pathway restores T-cell function and improves pathogen control and tumor eradication. Immunotherapy targeting the PD-1 inhibitory receptor pathway has demonstrated significant antitumor activity.
30. PDCD1 down-regulates the activity of DNM1L (indirect).
  Evidence (PMID 34535949; Homo sapiens, T-lymphocyte): Mechanistically, we provided evidence that PD1 signaling downregulates Drp1 activating phosphorylation on Ser616 (and consequently mitochondrial fragmentation) via the inhibition of ERK1/2 and mTOR kinases.
31. PDCD1 down-regulates the activity of AKT (protein family) (indirect).
  Evidence (PMID 16227604; Homo sapiens, T-lymphocyte): Akt phosphorylation in cells stimulated by CD3/CD28/CTLA-4 or CD3/CD28/PD-1 aAPCs did not have detectable phosphorylated Akt at any time point, indicating that CTLA-4 and PD-1 signaling blocked rather than delayed Akt activation.
32. PDCD1 down-regulates the activity of ERK1/2 (protein family) (indirect).
  Evidence (PMID 22740686; Homo sapiens, T-lymphocyte): MEK1/2 was phosphorylated and activated upon activation of T cells through TCR-CD3 and CD28, which resulted in phosphorylation of its downstream target ERK1/2, as determined by Western blotting analysis with an antibody specific for ERK1/2 phosphorylated at Thr202 and Tyr204, markers of activation. PD-1 substantially inhibited the activation of MEK1/2 and ERK1/2
33. PDCD1 down-regulates the activity of MEK1/2 (protein family) (indirect).
  Evidence (PMID 22740686; Homo sapiens, T-lymphocyte): MEK1/2 was phosphorylated and activated upon activation of T cells through TCR-CD3 and CD28, which resulted in phosphorylation of its downstream target ERK1/2, as determined by Western blotting analysis with an antibody specific for ERK1/2 phosphorylated at Thr202 and Tyr204, markers of activation. PD-1 substantially inhibited the activation of MEK1/2 and ERK1/2
34. AKT (protein family: AKT1, AKT2, AKT3) down-regulates the activity of TSC (complex) by phosphorylation.
  Evidence (PMID 19593385; Mus musculus, 3T3-L1 cell): In examining the requirements for different Akt-mediated phosphorylation sites on TSC2, we find that only TSC2 mutants lacking all five previously identified Akt sites fully block insulin-stimulated mTORC1 signaling in reconstituted Tsc2 null cells, and this mutant also inhibits adipogenesis
35. AKT (protein family) up-regulates IKK-complex (complex) by phosphorylation.
  Evidence (PMID 19609947; Homo sapiens, thymoma cell): Although there are likely to be multiple levels of crosstalk between the pi3k-akt and nf-kb pathways, one mechanism has been attributed to direct phosphorylation of the amino acid residue t23 on ikb kinase alfa (ikkalfa) by akt, thereby leading to activation of this kinase upstream of nf-kb akt mediates ikkalpha phosphorylation at threonine 23 akt transiently associates in vivo with ikk and induces ikk activation. Akt mediates ikkalfa phosphorylation at threonine 23.Akt phosphorylates ikkalpha on t23, and this phosphorylation event is a prerequisite for the phosphorylation of p65 at s534 by ikkalpha and beta
36. LAT (Linker for activation of T-cells family member 1) [receptor] up-regulates the activity of PI3K (complex) by binding.
  Evidence (PMID 11368773; Homo sapiens): By substituting these tyrosine residues in LAT with phenylalanine and by utilizing phosphorylated peptides derived from these sites, we mapped the tyrosine residues in LAT required for the direct interaction and activation of Vav, p85/p110alpha and phospholipase Cgamma1 (PLCgamma1). Our results indicate that Tyr(226) and Tyr(191) are required for Vav binding, whereas Tyr(171) and Tyr(132) are necessary for association and activation of phosphoinositide 3-kinase activity and PLCgamma1 respectively.
37. LAT [receptor] up-regulates the activity of PLCG1 by binding; regulator modified by phosphorylation:Tyr161;Tyr200.
  Evidence (PMID 11368773; Homo sapiens): By substituting these tyrosine residues in LAT with phenylalanine and by utilizing phosphorylated peptides derived from these sites, we mapped the tyrosine residues in LAT required for the direct interaction and activation of Vav, p85/p110alpha and phospholipase Cgamma1 (PLCgamma1). Our results indicate that Tyr(226) and Tyr(191) are required for Vav binding, whereas Tyr(171) and Tyr(132) are necessary for association and activation of phosphoinositide 3-kinase activity and PLCgamma1 respectively.
38. LAT [receptor] up-regulates GRB2 by binding.
  Evidence (PMID 23150273; Homo sapiens): Phosphorylated tyrosines 171, 191, and 226 [in LAT] bind to the SH2 domains of the Grb2 family of adaptor proteins and must be present for optimal signalling
39. CD28 (T-cell-specific surface glycoprotein CD28) [receptor] up-regulates GRB2 by binding.
  Evidence (PMID 24098653; Homo sapiens): Binding of the py site in cd28 (py-m-n-m) by pi3k and grb2 through their sh2 domains is a key step that triggers the cd28 signal transduction for t cell activation and differentiation
40. ZAP70 (Tyrosine-protein kinase ZAP-70) up-regulates the activity of LAT [receptor] by phosphorylation at Tyr156 (ADEDEDDyHNPGYLV).
  Evidence (PMID 11368773; Homo sapiens, T-lymphocyte): In the present study we reconstituted the LAT signalling pathway by demonstrating that a direct tyrosine phosphorylation of LAT with activated protein-tyrosine kinase Zap70 is necessary and sufficient for the association and activation of signalling proteins. Zap-70 efficiently phosphorylates LAT on tyrosine residues at positions 226, 191, 171, 132 and 127.
41. ZAP70 up-regulates the activity of LCP2 by phosphorylation at Tyr113 (SSFEEDDyESPNDDQ).
  Evidence (PMID 12817019; Homo sapiens, T-lymphocyte): Phosphorylation of slp-76 is required for prolonged erk activation in response to sdf-1_ cr signal transduction results in slp-76 tyrosine phosphorylation at the amino-terminal tyrosines 113, 128, and 145 via a mechanism requiring the zap-70 tyrosine kinase.
42. TSC (complex: TSC2, TSC1) down-regulates the activity of RHEB as a GTPase-activating protein.
  Evidence (PMID 15340059; Homo sapiens): Tsc2 functions as a gap to inhibit rheb activity. Tsc2 displays gap (gtpase-activating protein) activity specifically towards the small g protein rheb and inhibits its ability to stimulate the mtor signaling pathway. It has recently been shown that tsc2 has gtpase-activating protein (gap) activity towards the ras family small gtpase rheb (ras homolog enriched in brain), and tsc1/2 antagonizes the mtor signaling pathway via stimulation of gtp hydrolysis of rheb.
43. IKK-complex (complex: IKBKB, CHUK, IKBKG) destabilizes NFKBIA by phosphorylation at Ser36 (RHDSGLDsMKDEEYE).
  Evidence (PMID 9346241; Homo sapiens, HeLa cell): We described the purification of a 900 kda protein kinase complex, the ikb kinase (ikk), that phosphorylates ikbalfa and ikbbeta at the sites that mediate their ubiquitination and degradation
44. IKK-complex (complex) up-regulates NfKb-p65/p50 (complex) [nuclear factor] by phosphorylation.
  Evidence (PMID 15489227; Homo sapiens): Chromatographic fractionation of cell extracts allowed the identification of two distinct enzymatic activities phosphorylating ser-536. Peak 1 represents an unknown kinase, whereas peak 2 contained ikkalpha, ikkbeta, ikkepsilon, and tbk1. collectively, our results provide evidence for at least five kinases that converge on ser-536 of p65 and a novel function for this phosphorylation site in the recruitment of components of the basal transcriptional machinery to the interleukin-8 promoter.
45. CD3 (complex: CD3D, CD3E, CD3G, CD247) up-regulates the activity of ZAP70 by binding.
  Evidence (PMID 1423621; Chlorocebus aethiops): We have recently identified a 70 kd tyrosine phosphoprotein (ZAP-70) that associates with zeta and undergoes tyrosine phosphorylation following TCR stimulation Moreover, tyrosine phosphorylation and association of ZAP-70 with zeta require the presence of src family PTKs and provide a potential mechanism by which the src family PTKs and ZAP-70 may interact to mediate TCR signal transduction.
46. CD3 (complex) up-regulates the activity of NCK1 by relocalization.
  Evidence (PMID 12110186; Homo sapiens): We present strong evidence that ligand engagement of TCR-CD3 induces a conformational change that exposes a proline-rich sequence in CD3ϵ and results in recruitment of the adaptor protein Nck.
47. ERK1/2 (protein family: MAPK3, MAPK1) up-regulates the activity of DNM1L by phosphorylation at Ser616 (PIPIMPAsPQKGHAV).
  Evidence (PMID 25658205; Homo sapiens, HEK-293 cell): Here, we show that expression of oncogenic Ras or direct activation of the MAPK pathway leads to increased mitochondrial fragmentation and that blocking this phenotype, through knockdown of the mitochondrial fission-mediating GTPase Drp1, inhibits tumor growth. This fission is driven by Erk2-mediated phosphorylation of Drp1 on Serine 616, and both this phosphorylation and mitochondrial fragmentation are increased in human pancreatic cancer.
48. ERK1/2 (protein family) up-regulates AP1 (complex) [nuclear factor] by phosphorylation at Thr331 (CTPVVTCtPSCTAYT).
  Evidence (PMID 12972619; Homo sapiens): In a previous study we have observed that exposure of nih 3t3 cells to pdgf or serum leads to c-fos phosphorylation by erk on specific residues, thr232, thr325, thr331, and ser374, within the cooh-terminal c-fos tad we have recently shown that erk phosphorylates multiple residues within the carboxylterminal transactivation domain (tad) of c-fos, thus resulting in its increased transcriptional activity.
49. ERK1/2 (protein family) down-regulates the activity of SOS1 by phosphorylation.
  Evidence (PMID 20724475; Homo sapiens, lung, breast): ERK activation was sufficient for the SOS1 phosphorylation and resulting inhibition of EGF-induced Ras activation. This result also showed that SOS1 could be phosphorylated by ERK in the absence of association with EGFR at the plasma membrane, which is a phosphotyrosine-dependent process.
50. ERK1/2 (protein family) up-regulates the activity of E2F1 [nuclear factor] by phosphorylation.
  Evidence (PMID 23616010; Homo sapiens): Erk also undergoes rapid translocation into the nucleus, where it phosphorylates and activates a variety of transcription factor targets, including sp1, e2f, elk-1, and ap1.
51. ERK1/2 (protein family) up-regulates the activity of MFN1 by phosphorylation at Thr562 (LPRSLASTPTAPTTP).
  Evidence (PMID 25801171; Mus musculus, MEF cell): Finally, in Mfn1 -/- cells re-expressing the MFN1 T562A mutant, phosphorylation was undetectable even in the presence of EGF. Taken together, these data indicate that ERK phosphorylates MFN1 at T562.
52. MEK1/2 (protein family: MAP2K2, MAP2K1) up-regulates ERK1/2 (protein family) by phosphorylation.
  Evidence (PMID 11971971; Homo sapiens): Mapk1 is phosphorylated by map2k1/mek1 and map2k2/mek2 on thr-185 and tyr-187 in response to external stimuli like insulin or ngf. Both phosphorylations are required for activity.
53. NCK1 (SH2/SH3 adapter protein NCK1) up-regulates SOS1 by binding.
  Evidence (PMID 7862111; Cricetulus griseus, CHO cell): We also found that nck binds directly to the guanine nucleotide exchange factor sos. / by binding to sos, nckmay bring sos to cell membrane where the ras protein is located.
54. PLCG1 (1-phosphatidylinositol 4,5-bisphosphate phosphodiesterase gamma-1) up-regulates 1,2-diacyl-sn-glycerol (small molecule) by chemical modification.
  Evidence (PMID 21918248; Homo sapiens): Phospholypase c is an enzyme which catalyzes the hydrolysis of phosphatidylinositol-4,5-biphosphate (p(4,5)p(2)) into second messangers inositol-1,4,5-triphosphate (ins(1,4,5)p3) and dag.
55. PLCG1 up-regulates PRKCA by phosphorylation.
  Evidence (PMID 12645577; Homo sapiens): Tnf-alfa binds to tnfr1 and activates pc-plc to induce pkcalfa and c-src activation, leading to tyrosine phosphorylation of ikkbeta at tyr188 and tyr199.
56. PLCG1 up-regulates 1D-myo-inositol 1,4,5-trisphosphate (small molecule) by chemical modification.
  Evidence (PMID 21918248; Homo sapiens): Phospholypase c is an enzyme which catalyzes the hydrolysis of phosphatidylinositol-4,5-biphosphate (p(4,5)p(2)) into second messangers inositol-1,4,5-triphosphate (ins(1,4,5)p3) and dag.
57. GRB2 (Growth factor receptor-bound protein 2) up-regulates the activity of SOS1 by relocalization.
  Evidence (PMID 10570290; Homo sapiens, U-937 cell; GRB2 associated guanine nucleotide exchange factor Sos activates Ras through the exchange of GDP for GTP): Grb2 binds and activates sos, which then activates ras, and this activates p110 independently of p85.
58. SOS1 (Son of sevenless homolog 1) up-regulates the activity of HRAS as a guanine nucleotide exchange factor.
  Evidence (PMID 23132018; Homo sapiens): The enhancement of H-Ras GTP levels induced by oncogenic K-Ras was abrogated when the expression of endogenous Sos was suppressed, implicating Sos as an essential intermediate in the cross talk between oncogenic K-Ras and WT H-Ras.
59. RHEB (GTP-binding protein Rheb) up-regulates the activity of MTOR by binding.
  Evidence (PMID 15854902; Homo sapiens, HEK-293 cell): Rheb binds and regulates the mTOR kinase.
60. MFN1 (Mitofusin-1) up-regulates Mitochondrial_fusion (phenotype) (indirect).
  Evidence (PMID 25486875; Homo sapiens): OPA1, MFN1 and MFN2 are essential mediators of the sequential fusion of the outer and inner membranes of adjacent mitochondria
61. PI3K (complex: PIK3R1, PIK3CA) up-regulates the quantity of PIP3 (small molecule) [receptor] by chemical modification.
  Evidence (PMID 24647478; Homo sapiens): Stimulation of tyrosine kinase receptors initiates a signaling cascade that activates pi3k. Activated pi3k uses pip2 to generate pip3, 24647478
62. E2F1 (Transcription factor E2F1) [nuclear factor] up-regulates the activity of CDK1 by transcriptional regulation (indirect).
  Evidence (PMID 14618416; Homo sapiens, HEP-3B cell): To assess transactivating activity of E2F1/DP-1, we also analyzed expression of ten putative transcriptional targets of this complex in HCCs. Expression levels of TFDP1 and E2F1 correlated with those of seven transcriptional targets ( TYMS, DHFR, PCNA, RRM1, CCNE1, CDC2, and MYBL2) that play important roles in the G1/S transition, and down-regulation of TFDP1 inhibited growth of Hep3B cells.
63. NfKb-p65/p50 (complex: NFKB1, RELA) [nuclear factor] up-regulates Immune_response (phenotype) (indirect).
  Evidence (PMID 12692549; Homo sapiens): The transcription factors interferon regulatory factor 3 (IRF3) and NF-B are required for the expression of many genes involved in the innate immune response.
64. AP1 (complex: FOS, JUN) [nuclear factor] up-regulates the activity of CD3 (complex) by binding.
  Evidence (PMID 16473826; Homo sapiens): When T cells encounter antigens via the T cell antigen receptor (TCR), information about the quantity and quality of antigen engagement is relayed to the intracellular signal transduction machinery. The TCR itself lacks a significant intracellular domain. Instead, it is associated with CD3 molecules that contain intracellular signaling domains that couple the TCR/CD3 complex to the downstream signaling machinery.
65. AP1 (complex) [nuclear factor] up-regulates the activity of Immune_response (phenotype) (indirect).
  Evidence (PMID 31340499; Homo sapiens): AP-1 Transcription Factors as Regulators of Immune Responses in Cancer
66. PIP3 (small molecule) [receptor] up-regulates the activity of PDPK1 by relocalization.
  Evidence (PMID 21798082; Homo sapiens): Pip3 acts in turn as a docking site for two kinases, phosphoinositide-dependent kinase 1 (PDK1) and AKT, and the subsequent phosphorylation of AKT at serine 308 by PDK1, leading to AKT activation.
67. PIP3 (small molecule) [receptor] up-regulates the activity of mTORC2 (complex) by chemical activation.
  Evidence (PMID 26293922; Homo sapiens): PtdIns(3,4,5)P3, but not other PtdInsPn species, interacts with SIN1-PH to release its inhibition on the mTOR kinase domain, thereby triggering mTORC2 activation
68. 1D-myo-inositol 1,4,5-trisphosphate (small molecule) up-regulates the activity of ITPR1 [receptor] by chemical activation.
  Evidence (PMID 24646566; Homo sapiens): The key event in activation of fluid secretion is an increase in intracellular [ca2+] ([ca2+]i) triggered by ip3-induced release of ca2+ from er via the ip3r. ip3rs determine the site of initiation and the pattern of [ca2+]i signal in the cell.
69. 1,2-diacyl-sn-glycerol (small molecule) up-regulates PRKCA by binding.
  Evidence (PMID 12954613; Homo sapiens; PKCs (PRKCA, PRKCB and PRKCG) are activated by calcium and diacylglycerol (DAG) in the presence of phosphatidylserine.): C1a domain is critical for the dag-induced activation of pkcalfa.Furthermore, calcium and diacylglycerol activate protein kinase c, resulting in the phosphorylation of a large variety of substrates.
70. 1,2-diacyl-sn-glycerol (small molecule) up-regulates calcium(2+) (small molecule) (indirect).
  Evidence (PMID 18593525; Homo sapiens): Dag and ip3 initiate further signal transduction pathways through activation of protein kinase c (pkc) and intracellular calcium release.
71. HRAS (GTPase HRas) up-regulates the activity of BRAF by binding.
  Evidence (PMID 21779497; Homo sapiens): The raf family of proteins (raf-1, a-raf, and b-raf) is serine/threonine kinases that bind to the effector region of ras-gtp, thus inducing translocation of the protein to the plasma membrane. Once there, raf proteins are activated and phosphorylated by different protein kinases.
72. CDK1 (Cyclin-dependent kinase 1) up-regulates the activity of DNM1L by phosphorylation at Ser616 (PIPIMPAsPQKGHAV).
  Evidence (PMID 26352374; Homo sapiens): Drp1 is phosphorylated at the Ser616 position and activated predominantly by CDK1.
73. PRKCA (Protein kinase C alpha type) acts, with unknown effect, on LCK by phosphorylation at Ser42 (TLLIRNGsEVRDPLV).
  Evidence (PMID 8506364; in vitro): In vitro kinase assays show that Ser-59 can be uniquely phosphorylated by mitogen-activated protein kinase and that Ser-42 can be phosphorylated by either protein kinase A or protein kinase C.
74. PRKCA down-regulates the activity of NFATC1 [nuclear factor] by phosphorylation at Ser294 (PHGSPRVsVTDDSWL).
  Evidence (PMID 12351631; Homo sapiens): Protein kinase A negatively modulates the nuclear accumulation of NF-ATc1.   Here we show that overexpression of PKA causes phosphorylation and cytoplasmic accumulation of NF-ATc1 in direct opposition to calcineurin by phosphorylating Ser-245, Ser-269, and Ser-294 in the conserved serine-proline repeat domain, and that mutation of these serines blocks the effect of PKA. Activation of endogenous PKA is similarly able to promote phosphorylation of these sites on NF-ATc1 in two lymphoid cell lines.
75. MTOR (Serine/threonine-protein kinase mTOR) up-regulates the activity of DNM1L by phosphorylation at Ser616 (PIPIMPAsPQKGHAV).
  Evidence (PMID 34535949; Homo sapiens, JURKAT cell): Furthermore, we confirmed also in Jurkat cells that the specific silencing of both ERK1/2 and mTOR by siRNA downregulates Drp1 phosphorylation on Ser616
76. MTOR down-regulates the activity of EIF4EBP1 by phosphorylation at Ser65 (FLMECRNsPVTKTPP); acting in mTORC1.
  Evidence (PMID 12747827; Homo sapiens, HEK-293 cell): Here, we show that a functional TOS motif is required for 4E-BP1 to bind to raptor (a recently identified mTOR-interacting protein), for 4E-BP1 to be efficiently phosphorylated in vitro by themTOR/raptor complex, and for 4E-BP1 to be phosphorylated in vivo at all identified mTOR-regulated sites. mTOR/raptor regulated phosphorylation is necessary for 4E-BP's efficient release from the translational initiation factor eIF4E. We find that the TOS motif is absolutely required for efficient phosphorylation of 4E-BP1 at all the identified mTOR-regulated sites, namely, Thr37/46, Ser65, and Thr70 in vivo.
77. MTOR up-regulates Proliferation (phenotype) (indirect).
  Evidence (PMID 15829723; Homo sapiens, skeletal muscle): Phosphorylation of mTOR by Akt leads to mTOR activation (40, 52) and the subsequent activation of p70S6K (47). This latter event has great potential importance for the promotion of muscle growth by the IGF-I/Akt/mTOR pathway, because p70S6k is a potent stimulator of protein synthesis that can be activated by increases in muscle contraction
78. MTOR up-regulates the activity of RPTOR by phosphorylation at Ser855 (QRVLDTSsLTQSAPA).
  Evidence (PMID 19864431; Homo sapiens, HEK-293 cell): Strikingly, raptor Ser(863) phosphorylation is absolutely required for raptor Ser(859) and Ser(855) phosphorylation. These data suggest that mTORC1 activation leads to raptor multisite phosphorylation and that raptor Ser(863) phosphorylation functions as a master biochemical switch that modulates hierarchical raptor phosphorylation (e.g. on Ser(859) and Ser(855))
79. ITPR1 (Inositol 1,4,5-trisphosphate-gated calcium channel ITPR1) [receptor] up-regulates the quantity of calcium(2+) (small molecule) by chemical modification.
  Evidence (PMID 24646566; Homo sapiens): The key event in activation of fluid secretion is an increase in intracellular [ca2+] ([ca2+]i) triggered by ip3-induced release of ca2+ from er via the ip3r. ip3rs determine the site of initiation and the pattern of [ca2+]i signal in the cell.
80. calcium(2+) (small molecule) up-regulates PRKCA by chemical activation.
  Evidence (PMID 22944199; Homo sapiens, muscle, skeletal muscle): The wnt/ca2+ signaling pathway is defined by the activation of plc (phospholipase c) through wnt/fzd resulting in an increase in intracellular ca2+ levels, which activate pkcs (protein kinase c) and camkii (calcium-calmodulin-dependent kinase ii) or cn (calcineurin), a phosphatase that activates the transcription factor nfat (nuclear factor of activated t cell).
81. calcium(2+) (small molecule) up-regulates CALM1 by chemical activation.
  Evidence (PMID 10448861; Mus musculus): Treatment with igf-1 or insulin and dexamethasone mobilizes intracellular calcium, activates the ca2+/calmodulin-dependent phosphatase calcineurin, and induces the nuclear translocation of the transcription factor nf-atc1.
82. PDPK1 (3-phosphoinositide-dependent protein kinase 1) up-regulates the activity of AKT (protein family) by phosphorylation at Thr308 (KDGATMKtFCGTPEY).
  Evidence (PMID 15718470; Homo sapiens): Akt/PKB activation requires the phosphorylation of Thr308 in the activation loop by the phosphoinositide-dependent kinase 1 (PDK1) and Ser473 within the carboxyl-terminal hydrophobic motif by an unknown kinase.
83. PDPK1 up-regulates the activity of MEK1/2 (protein family) by phosphorylation.
  Evidence (PMID 15175348; Homo sapiens, HEK-293 cell): In vitro kinase assay revealed that the direct targets of pdk1 in the mapk pathway were the upstream mapk kinases mek1 and mek2. The identified pdk1 phosphorylation sites in mek1 and mek2 are ser222 and ser226, respectively, and are known to be essential for full activation
84. PDPK1 up-regulates PRKCA by phosphorylation.
  Evidence (PMID 15209375; Homo sapiens): One of the most studied events controlled by ptdins(3,4,5)p3, comprises the activation of a of agc family protein kinases, including isoforms of protein kinase b (pkb)/akt, p70 ribosomal s6 kinase (s6k), serum and glucocorticoid-induced protein kinase (sgk) and protein kinase c (pkc), which play crucial roles in regulating physiological processes relevant to metabolism, growth, proliferation and survival. Here, we review recent biochemical, genetic and structural studies on the 3-phosphoinositide-dependent protein kinase-1 (pdk1), which phosphorylates and activates the agc kinase members regulated by pi 3-kinase. We also discuss whether inhibitors of pdk1 might have chemotherapeutic potential in the treatment of cancers in which the pdk1-regulated agc kinases are constitutively activated.
85. BRAF (Serine/threonine-protein kinase B-raf) up-regulates MEK1/2 (protein family) by phosphorylation.
  Evidence (PMID 8668348; Homo sapiens): We show that, consequently, b-raf interacts with mek-1 and mek-2 with a better affinity than does c-raf-1, thus strengthening the notion that b-raf is a stronger mek activator than c-raf-l.
86. EIF4EBP1 (Eukaryotic translation initiation factor 4E-binding protein 1) down-regulates the activity of EIF4E by binding.
  Evidence (PMID 23584478; Homo sapiens): The rate-limiting factor for translation is eukaryotic translation initiation factor 4E (eIF4E), which is negatively regulated by eIF4E-binding protein 1 (4E-BP1).
87. mTORC2 (complex: MTOR, EEF1A1, PRR5, RICTOR, DEPTOR, MLST8) up-regulates the activity of AKT (protein family) by phosphorylation at Ser473 (RPHFPQFsYSASGTA).
  Evidence (PMID 15718470; Homo sapiens, HT-29 cell, A-549 cell): The rictor-mtor complex directly phosphorylated akt/pkb on ser473 in vitro and facilitated thr308 phosphorylation by pdk1
88. NFATC1 (Nuclear factor of activated T-cells, cytoplasmic 1) [nuclear factor] up-regulates the activity of T_cell_activation (phenotype) [extracellular] (indirect).
  Evidence (PMID 10358178): The transcription factor NF-ATc that controls gene expression in T lymphocytes and embryonic cardiac cells is expressed in three prominent isoforms.
89. NFATC1 [nuclear factor] increases the expression of IL2 [extracellular] by transcriptional regulation.
  Evidence (PMID 10022916; Homo sapiens): Together, our results demonstrate that dnNFAT inhibits the production of IL-2. Thus, the NFAT transcription factor contributes to the regulation of IL-2 gene expression and therefore plays a critical role in the initiation of immune responses.
90. EIF4E (Eukaryotic translation initiation factor 4E) up-regulates the activity of MTFP1 by translation regulation.
  Evidence (PMID 28918902; Mus musculus, MEF cell): In this study, we demonstrate that mTORC1 stimulates mitochondrial fission via 4E-BP-mediated translational regulation of the mitochondrial fission factor MTFP1. Suppression of mTORC1 activity by pharmacological or genetic means causes mitochondrial hyperfusion, branching, and circularization. This is a consequence of downregulation of MTFP1 levels via the mTORC1/4E-BP pathway, thereby eliciting changes in phosphorylation and localization of the mitochondrial fission factor DRP1
91. CALM1 (Calmodulin-1) up-regulates Calcineurin (complex) by binding.
  Evidence (PMID 11796223; Homo sapiens): Calcium-bound calmodulin associates with calcineurin (cn), releasing the phosphatase from the repressive effects on an autoinhibitory domain.
92. MTFP1 (Mitochondrial fission process protein 1) up-regulates the activity of DNM1L by relocalization (indirect).
  Evidence (PMID 28918902; Mus musculus, MEF cell): Regardless of the precise mechanism, our data establish MTFP1 as an essential regulator of mitochondrial fission through the modulation of DRP1 phosphorylation and recruitment to the mitochondrion.
93. Calcineurin (complex: PPP3R1, PPP3CA) up-regulates the activity of DNM1L by dephosphorylation at Ser637 (VPVARKLsAREQRDC).
  Evidence (PMID 18838687; Homo sapiens): When mitochondrial depolarization is associated with sustained cytosolic Ca(2+) rise, it activates the cytosolic phosphatase calcineurin that normally interacts with Drp1. Calcineurin-dependent dephosphorylation of Drp1, and in particular of its conserved serine 637, regulates its translocation to mitochondria as substantiated by site directed mutagenesis.
94. Calcineurin (complex) up-regulates NFATC1 [nuclear factor] by dephosphorylation.
  Evidence (PMID 14722106; Homo sapiens, T-lymphocyte): Once activated, calcineurin directly dephosphorylates NFAT proteins that are present in a hyperphosphorylated latent form in the cytoplasm and induces their rapid translocation into the nucleus, where in concert with nuclear partner proteins such as the AP-1 transcription factor complex, they are able to bind cooperatively to their target promoter elements and activate the transcription of specific NFAT target genes

Genes: AKT1, AKT2, AKT3, B2M, BRAF, CALM1, CD247, CD274, CD28, CD3D, CD3E, CD3G, CD4, CD8A, CDK1, CHUK, CSK, CTLA4, DEPTOR, DNM1L, E2F1, EEF1A1, EIF4E, EIF4EBP1, FIS1, FOS, FYN, GRB2, HLA-A, HLA-B, HLA-C, HLA-DMA, HLA-DMB, HLA-DOA, HLA-DOB, HLA-DPA1, HLA-DPB1, HLA-DQA1, HLA-DQA2, HLA-DQB1, HLA-DQB2, HLA-DRA, HLA-DRB1, HLA-DRB3, HLA-DRB4, HLA-DRB5, HLA-E, HLA-F, HLA-G, HRAS, IKBKB, IKBKG, IL2, ITPR1, JUN, LAG3, LAT, LCK, LCP2, MAP2K1, MAP2K2, MAPK1, MAPK3, MFF, MFN1, MFN2, MLST8, MTFP1, MTOR, NCK1, NFATC1, NFKB1, NFKBIA, OPA1, P01912, PDCD1, PDPK1, PIK3CA, PIK3R1, PLCG1, PPP3CA, PPP3R1, PRKACA, PRKACB, PRKACG, PRKCA, PRR5, PTPRC, RELA, RHEB, RICTOR, RPTOR, SOS1, TRAC, TRBC1, TSC1, TSC2, ZAP70

Pathway: Mitochondrial dynamics in T cell exhaustion
SIGNOR pathway: SIGNOR-MD

This pathway weaves together T cell activation pathways with regulators of mitochondrial dynamics (fission and fusion). It depicts the dynamic interplay between these molecular components, highlighting the orchestrated communication between T cell activation machinery and the regulation of mitochondrial morphology. The network's unique feature is its culmination, where specific nodes interacting with a tumor cell lead to the phenomenon of T cell exhaustion. This representation provides an insight into the molecular intricacies of T cell activation and mitochondrial dynamics unraveling the regulatory mechanisms triggering T cell exhaustion in response to tumor interactions.